Organism: Nocardiaceae
Source: RegPrecise 3
Regulator type: Transcription factor
Regulation mode: repressor
Genomes: Rhodococcus sp. RHA1 (35 genes); Rhodococcus erythropolis PR4 (9 genes); Nocardia farcinica IFM 10152 (5 genes); Rhodococcus opacus B4 (35 genes)
Most common sites: TCGTGAAAGCATTCACAA, TTGTGCATGGGTTCACAA, TTGTGACAGCCATCACAA, TTGTGAGGTAGGTCACAA, CTGTGGCATAACTCACAA, TTGTGACTGTTGTCACAG

Regulated gene orthologs, most conserved first:
- whiB (WhiB-family transcriptional regulator involved in differentiation and sporulation): 4 of 4 genomes (RHA1_ro06345, RER_21900, nfa45800, ROP_64060)
- rex (Redox-sensitive transcriptional regulator Rex): 4 of 4 genomes (RHA1_ro02054, RER_16400, nfa51710, ROP_17260)
- hemA (Glutamyl-tRNA reductase (EC 1.2.1.70)): 4 of 4 genomes (RHA1_ro02053, RER_16410, nfa51700, ROP_17250)
- hemC (Porphobilinogen deaminase (EC 2.5.1.61)): 4 of 4 genomes (RHA1_ro02052, RER_16420, nfa51690, ROP_17240)
- hemD (Uroporphyrinogen-III methyltransferase (EC 2.1.1.107) / Uroporphyrinogen-III synthase (EC 4.2.1.75)): 4 of 4 genomes (RHA1_ro02051, RER_16430, nfa51680, ROP_17230)
- fadD (Long-chain-fatty-acid--CoA ligase (EC: 6.2.1.3 )): 3 of 4 genomes (RHA1_ro02071, RER_16190, ROP_17430)
- gpm (Phosphoglycerate mutase (EC 5.4.2.1)): 3 of 4 genomes (RHA1_ro02070, RER_16200, ROP_17420)
- choD (Cholesterol oxidase (EC 1.1.3.6)): 3 of 4 genomes (RHA1_ro06201, RER_19350, ROP_62610)
- hemB (Porphobilinogen synthase (EC 4.2.1.24)): 3 of 4 genomes (RHA1_ro02050, RER_16440, ROP_17220)
- dhaS (Acetaldehyde dehydrogenase (EC 1.2.1.10)): 2 of 4 genomes (RHA1_ro02831, ROP_25550)
- adhB (Alcohol dehydrogenase (EC 1.1.1.1), Zn-dependent): 2 of 4 genomes (RHA1_ro02832, ROP_25560)
- coxM (Carbon monoxide dehydrogenase medium chain (EC 1.2.99.2)): 2 of 4 genomes (RHA1_ro05230, ROP_52770)
- coxS (Carbon monoxide dehydrogenase small chain (EC 1.2.99.2)): 2 of 4 genomes (RHA1_ro05231, ROP_52780)
- coxL (Carbon monoxide dehydrogenase form I, large chain( EC:1.2.99.2 )): 2 of 4 genomes (RHA1_ro05232, ROP_52790)
- coxF (Carbon monoxide dehydrogenase F protein): 2 of 4 genomes (RHA1_ro05233, ROP_52800)
- coxD (Carbon monoxide dehydrogenase D protein): 2 of 4 genomes (RHA1_ro05234, ROP_52810)
- coxG (Carbon monoxide dehydrogenase G protein): 2 of 4 genomes (RHA1_ro05235, ROP_52820)
- coxE (Carbon monoxide dehydrogenase E protein): 2 of 4 genomes (RHA1_ro05236, ROP_52830)
- nuoA (NADH ubiquinone oxidoreductase chain A (EC 1.6.5.3)): 2 of 4 genomes (RHA1_ro05909, ROP_59710)
- nuoB (NADH-ubiquinone oxidoreductase chain B (EC 1.6.5.3)): 2 of 4 genomes (RHA1_ro05910, ROP_59720)
- nuoC (NADH-ubiquinone oxidoreductase chain C (EC 1.6.5.3)): 2 of 4 genomes (RHA1_ro05911, ROP_59730)
- nuoD (NADH-ubiquinone oxidoreductase chain D (EC 1.6.5.3)): 2 of 4 genomes (RHA1_ro05912, ROP_59740)
- nuoE (NADH-ubiquinone oxidoreductase chain E (EC 1.6.5.3)): 2 of 4 genomes (RHA1_ro05913, ROP_59750)
- nuoF (NADH-ubiquinone oxidoreductase chain F (EC 1.6.5.3)): 2 of 4 genomes (RHA1_ro05914, ROP_59760)
- nuoG (NADH-ubiquinone oxidoreductase chain G (EC 1.6.5.3)): 2 of 4 genomes (RHA1_ro05915, ROP_59770)
- nuoH (NADH-ubiquinone oxidoreductase chain H (EC 1.6.5.3)): 2 of 4 genomes (RHA1_ro05916, ROP_59780)
- nuoI (NADH-quinone oxidoreductase chain I): 2 of 4 genomes (RHA1_ro05917, ROP_59790)
- nuoJ (NADH-ubiquinone oxidoreductase chain J (EC 1.6.5.3)): 2 of 4 genomes (RHA1_ro05918, ROP_59800)
- nuoK (NADH-ubiquinone oxidoreductase chain K (EC 1.6.5.3)): 2 of 4 genomes (RHA1_ro05919, ROP_59810)
- nuoL (NADH-ubiquinone oxidoreductase chain L (EC 1.6.5.3)): 2 of 4 genomes (RHA1_ro05920, ROP_59820)
- nuoM (NADH-ubiquinone oxidoreductase chain M (EC 1.6.5.3)): 2 of 4 genomes (RHA1_ro05921, ROP_59830)
- nuoN (NADH-ubiquinone oxidoreductase chain N (EC 1.6.5.3)): 2 of 4 genomes (RHA1_ro05922, ROP_59840)
- pntAa (NAD(P) transhydrogenase alpha subunit (EC 1.6.1.2)): 2 of 4 genomes (RHA1_ro01583, ROP_12860)
- pntAb (NAD(P) transhydrogenase alpha subunit (EC 1.6.1.2)): 2 of 4 genomes (RHA1_ro01582, ROP_12850)
- pntB (NAD(P) transhydrogenase subunit beta (EC 1.6.1.2)): 2 of 4 genomes (RHA1_ro01581, ROP_12840)

Regulog: Rex - Nocardiaceae
Biological process: Energy metabolism
Effector: NADH
Regulator family: Rex
